A drug

[Properties]
- Formula: C26H36O6
- Exact mass: 444.2512
- Mol weight: 444.56

[Efficacy]
- Anti-inflammatory, Glucocorticoid receptor agonist

[Targets]
- NR3C1 (GR)

[Pathways of the targets]
- Neuroactive ligand-receptor interaction (hsa04080)

This drug is Prednival (USAN).
KEGG drug D05603

[Classification]
- Target-based classification of drugs > Nuclear receptors > Estrogen like receptors > 3-Ketosteroid receptor > NR3C1 (GR)

[Cross-references]
- CAS: 15180-00-4
- PubChem: 47207266
- LigandBox: D05603
- J-GLOBAL: J8.532D
